Pathway figure: ReactomeFIViz: from disease pathway to PPI network
Paper: From protein-protein interactions to protein co-expression networks: a new perspective to evaluate large-scale proteomic data. Danila Vella, et al. EURASIP J Bioinform Syst Biol. 2017 Dec;2017:6. PMC5359264, Fig. 3
Candidate Homo sapiens genes, from OCR of the figure and alias matching: SP1, E2F3, E2F1, ERF, E2F2, TFDP1, UBC

Caption: ReactomeFIViz: from disease pathway to PPI network. Main steps to obtain a protein functional and a physical protein network, starting from a specific pathway (oncogene induced senescence). Using ReactomeFIViz, pathways can be visualized in relation with others (a), can be detailed as a diagram showing all intermolecular relationships (b), and as a protein functional interaction network (c) showing just the relation among proteins that cooperate to perform a given molecular function. Finally, starting from a group of protein of interest, it is possible to obtain a network of protein-protein interactions by STRING; in the reported example, the interactions shown are limited to physical type, in particular binding, activation and inhibition (d)
